omega-Agatoxin IVA
Bos taurus, Comparative Toxicogenomics Database, MeSH D020867

Effects on cell and tissue processes:
- omega-Agatoxin IVA inhibits the reaction [Acetylcholine results in increased positive regulation of catecholamine secretion], in Adrenal Medulla, Chromaffin Cells, Cells, Cultured (PMID 12183654)
- omega-Agatoxin IVA inhibits the reaction [Potassium Chloride results in increased positive regulation of catecholamine secretion], in Adrenal Medulla, Chromaffin Cells, Cells, Cultured (PMID 12183654)
- omega-Agatoxin IVA inhibits the reaction [Acetylcholine results in increased positive regulation of cytosolic calcium ion concentration], in Adrenal Medulla, Chromaffin Cells, Cells, Cultured (PMID 12183654)
- omega-Agatoxin IVA inhibits the reaction [Potassium Chloride results in increased positive regulation of cytosolic calcium ion concentration], in Adrenal Medulla, Chromaffin Cells, Cells, Cultured (PMID 12183654)
